Glycolysis in Cenarchaeum symbiosum (strain A)

Class: Carbohydrate degradation

Sub-pathway: D-glyceraldehyde 3-phosphate from glycerone phosphate
Step 1 of 1: Triosephosphate isomerase, gene tpiA (CENSYa_1177), UniProt O74044, EC 5.3.1.1
  D-glyceraldehyde 3-phosphate = dihydroxyacetone phosphate [RHEA:18585]
  Location: Cytoplasm
  Evidence for the pathway: by sequence model
